Caption: Schematic figure of PRRX1/PPARG2 pathway facilitated the invasion and metastasis of cancer cells. This schematic figure illustrated that PRRX1/PPARG2 pathway in cancer cells activated the metabolic reprogramming of FFAs to promote metastasis of SACC by Stat5‐DNA binding activity via Src and MMP‐9‐dependent pathway
Paper: PRRX1‐induced epithelial‐to‐mesenchymal transition in salivary adenoid cystic carcinoma activates the metabolic reprogramming of free fatty acids to promote invasion and metastasis. Ya‐ping Jiang, et al. Cell Prolif. 2020 Jan;53(1):e12705. PMC6985691, F7
Pathway figure: Schematic figure of PRRX1/PPARG2 pathway facilitated the invasion and metastasis of cancer cells
